Acetyl-CoA pathway of CO2 fixation

Functional roles, each with the reactions it catalyses.

Phosphate acetyltransferase (EC 2.3.1.8)
  rxn00173: Phosphate + Acetyl-CoA <=> CoA + Acetylphosphate
  rxn00670: Phosphate + Propionyl-CoA <=> CoA + Propionyl phosphate
Acetate kinase (EC 2.7.2.1)
  rxn00225: ATP + Acetate <=> ADP + Acetylphosphate
  rxn00985: ATP + Propionate <=> ADP + Propionyl phosphate
5,10-methylenetetrahydrofolate reductase (EC 1.5.1.20)
  rxn00910: NADP + 5-Methyltetrahydrofolate <=> NADPH + H+ + 5-10-Methylenetetrahydrofolate
  rxn04954: NAD + 5-Methyltetrahydrofolate <=> NADH + H+ + 5-10-Methylenetetrahydrofolate

Class: Carbohydrates > CO2 fixation